Category: Ubiquitin like modifier activating enzymes
Organism: Homo sapiens
Source: HGNC, mainclass

Members (10):
- ATG7, MOCS3, NAE1, SAE1, UBA1, UBA2, UBA3, UBA5, UBA6, UBA7